Virulence-related regulatory network of Pseudomonas syringae
Virulence-related regulatory network of Pseudomonas syringae. Jiadai Huang, et al. Comput Struct Biotechnol J. 2022;20:6259-6270. PMC9678800, F1

The T3SS regulatory network in MM (inducingconditions) in P. syringae. T3SS is primarily activated by the HrpRSL pathway, which is under the control of the top TCS RhpRS under inducing conditions (MM or in planta). More than 20 regulators collectively control this regulatory network (CorRS, CvsRS, GacAS, RhpRS, PilRS, HrpRS, HrpL, HrpA, HrpT, AefR, PsrA, RhpP, RpoN, HrpV, HrpG, HrpF, HrpJ, Lon, and PSPPH_3618). In MM, HrpRS binds the hrpL promoter region to induce its expression, and HrpL directly activates the hrp box and the transcription of T3SS-related genes. GacA indirectly inhibits hrpRS transcription, whereas CvsR, HrpA, and AlgU directly induce the transcription of hrpRS. HrpT, PilR, and HrpL repress hrpL expression, whereas AefR and PsrA activate its expression in MM. PilR also suppresses the expression of T3SS effectors, including hrpW1, hopX1, hopG1, and hopF3. Lon inhibits the expression of hopR1, hrpB, and hopAJ1. PSPPH_3618 positively regulates the transcription of avrB2 and rhpP. RhpP directly degrades the HrpL protein. In planta, RhpS senses polyphenols through the functions of the Pro40 residue and inhibits T3SS by reducing the phosphate activity.
